A KEGG ortholog group

[Diseases]
* Oocyte/zygote/embryo maturation arrest (H01897)

[Functional classification]
* KEGG Orthology (KO) > Brite Hierarchies > Protein families: genetic information processing > Membrane trafficking
* Membrane trafficking > Exocytosis > Calcium ion-dependent exocytosis > Acrosomal exocytosis proteins

Name of this ortholog: zona pellucida sperm-binding protein 1
KEGG ortholog K19926
Symbol: ZP1

[Genes in model organisms]
* Homo sapiens (human): ZP1
* Mus musculus (house mouse): Zp1
* Rattus norvegicus (rat): Zp1

[References]
* Ganguly A et al. In humans, zona pellucida glycoprotein-1 binds to spermatozoa and induces acrosomal exocytosis. Hum Reprod 25:1643-56 (2010) doi:10.1093/humrep/deq105
